EC 1.1.3.5: hexose oxidase (BRENDA)
Synonyms: hexose oxidase, Hox
KEGG pathways: Microbial metabolism in diverse environments; Pentose phosphate pathway
MetaCyc pathways: 2-deoxy-D-glucose 6-phosphate degradation

Protein in Chondrus crispus: irish moss, red alga, red seaweed [Ikawa 1982, Sullivan jr. 1973]; studied in [Groen 1997, Hansen 1997, Wolff 2001, Savary 2001, Garcia 2004, Fapyane 2016]; expression in Hansenula polymorpha [Cook 2003]; commentary [Rand 2006]; red algae [Guel 2009]
Natural substrates and products in Chondrus crispus: D-glucose + O2 -> D-glucono-1,5-lactone + H2O2 [Ikawa 1982, Sullivan jr. 1973, Fapyane 2016]; hexose oxidase transforms a number of mono- and oligosaccharides such as beta-D-glucose, D-galactose, xylose, arabinose, cellobiose, lactose, maltose, maltotriose and maltotetraose to corresponding lactones, concomitant with the formation of H2O2, which is used for improving of on rheological and bread making properties of flour, hexose oxidase is used separately in each corn bran-wheat flour formula with L-ascorbic acid at 75 mg/kg, glucose at 0.5% and vital gluten at 9.2% [Guel 2009]
Substrates and products in Chondrus crispus: 2-deoxy-D-galactose + O2 -> 2-deoxy-D-galactono-1,5-lactone + H2O2 (6% of activity with D-glucose) [Ikawa 1982, Sullivan jr. 1973]; 2-deoxy-D-glucose + O2 -> 2-deoxy-D-glucono-1,5-lactone + H2O2 (8% of activity with D-glucose) [Ikawa 1982, Sullivan jr. 1973]; cellobiose + O2 -> 4-O-(beta-D-glucopyranosido)-D-glucono-1,5-lactone + H2O2 (32% of activity with D-glucose) [Ikawa 1982]; D-galactose + O2 -> D-galactono-1,5-lactone + H2O2 (82% of activity with D-glucose) [Ikawa 1982, Sullivan jr. 1973]; D-glucose-6-phosphate + O2 -> D-glucono-1,5-lactone-6-phosphate + H2O2 (10% of activity with D-glucose) [Ikawa 1982, Sullivan jr. 1973]; D-mannose + O2 -> D-mannono-1,5-lactone + H2O2 (8% of activity with D-glucose; product: 8% of activity with D-glucose) [Ikawa 1982]; lactose + O2 -> 4-O-(beta-D-galactopyranosido)-D-glucono-1,5-lactone + H2O2 (22% of activity with D-glucose) [Ikawa 1982]; maltose + O2 -> 4-O-(alpha-D-glucopyranosido)-D-glucono-1,5-lactone + H2O2 (40% of activity with D-glucose) [Ikawa 1982, Sullivan jr. 1973]; cellobiose + O2 -> 4-O-(beta-D-glucopyranosido)-D-glucono-1,5-lactone + H2O2 [Sullivan jr. 1973, Groen 1997, Hansen 1997]; lactose + O2 -> 4-O-(beta-D-galactopyranosido)-D-glucono-1,5-lactone + H2O2 [Sullivan jr. 1973, Groen 1997, Hansen 1997]; D-galactose + O2 -> D-galactono-1,5-lactone + H2O2 [Groen 1997, Hansen 1997]; D-glucose + O2 -> D-glucono-1,5-lactone + H2O2 [Groen 1997, Hansen 1997, Rand 2006]; maltose + O2 -> 4-O-(alpha-D-glucopyranosido)-D-glucono-1,5-lactone + H2O2 [Groen 1997, Hansen 1997]
Cofactors in Chondrus crispus: FAD [Rand 2006]; FAD (the enzyme possesses a single catalytic FAD center covalently bound through His 79 and Cys 138 residues with improved stability and cofactor integrity. The redox transformation of FAD during biocatalysis involves a 2e?/2H+ transfer reaction, which is essential for enzymatic activities of FAD-containing enzymes. The formal potential of FAD in HOX, immobilized onto graphite electrodes, estimated as a mean value of the anodic and cathodic peak potentials is less negative than that of free FAD adsorbed directly onto graphite electrodes. Consistent with that, in the presence of glucose, bioelectrocatalysis of glucose oxidation by HOX starts from potentials exceeding those of HOX's FAD) [Fapyane 2016]
Metals and ions in Chondrus crispus: Cu2+ (12 mol per mol enzyme) [Ikawa 1982, Sullivan jr. 1973]; Cu2+ (2 copper atoms per enzyme molecule of MW 110000) [Hansen 1997]
Activators (+) in Chondrus crispus: ethanol (100 mM, 1.5fold increase in activity) [Groen 1997]; NaCl (20 mM, 1.4fold increase in activity) [Groen 1997]; enzyme seems to be activated by proteolytic cleavage of full length protein, remaining polypeptide chains are physically linked together [Hansen 1997]
Inhibitors (-) in Chondrus crispus: acetate [Ikawa 1982, Sullivan jr. 1973]; azide [Ikawa 1982, Sullivan jr. 1973]; cyanide [Ikawa 1982, Sullivan jr. 1973]; diethyldithiocarbamate [Ikawa 1982, Sullivan jr. 1973]; hydroxylamine [Ikawa 1982, Sullivan jr. 1973]; pyruvate [Ikawa 1982, Sullivan jr. 1973]; diethyldithiocarbamate (0.1 mM, 95% inhibition, 0.01 mM, 40% inhibition) [Hansen 1997]
KM in Chondrus crispus: 4 mM for D-glucose [Ikawa 1982, Sullivan jr. 1973]; 8 mM for D-galactose [Ikawa 1982, Sullivan jr. 1973]; 0.3 mM for O2 [Groen 1997]; 1.7 mM for lactose [Groen 1997]; 8.5 mM for D-glucose [Groen 1997]; 12.5 mM for cellobiose [Groen 1997]; 20 mM for D-galactose [Groen 1997]; 28 mM for maltose [Groen 1997]; 2.7 mM for D-glucose [Hansen 1997]; 3.8 mM for D-galactose [Hansen 1997]; 4.2 mM for D-glucose [Rand 2006]; 2.7 mM for D-glucose (pH 7.0, temperature not specified in the publication) [Fapyane 2016]
Specific activity in Chondrus crispus: 4.095 µmol/min/mg [Ikawa 1982, Sullivan jr. 1973]; 120 µmol/min/mg [Groen 1997]; 16 µmol/min/mg [Hansen 1997]; 69 µmol/min/mg [Savary 2001]
Source tissue in Chondrus crispus: commercial preparation [Guel 2009]
Post-translational modification in Chondrus crispus: glycoprotein (70% carbohydrates, mainly galactose and xylose) [Ikawa 1982, Sullivan jr. 1973]; glycoprotein [Groen 1997]
Variants in Chondrus crispus: the purified enzyme HOX is immobilized on graphite electrodes. In the case of direct electronic wiring of HOX, O2 no longer acts as an electron acceptor, and it is the electrode that operates as an electron sink, which may affect the biocatalytic activity of enzymes due to the changed environment/conformation in the active site in the absence of a natural small molecular substrate. The formal potential of FAD in HOX estimated as a mean value of the anodic and cathodic peak potentials is less negative than that of free FAD adsorbed directly onto graphite electrodes [Fapyane 2016]
Molecular weight in Chondrus crispus: 130000 Da (gel filtration) [Ikawa 1982]; 130000 Da [Sullivan jr. 1973]; 87000 Da (native PAGE on gradient gel) [Groen 1997]; 110000 Da (gel filtration) [Hansen 1997]; 117000 Da (gel filtration) [Savary 2001]; 126000 Da [Fapyane 2016]
pH optimum in Chondrus crispus: 6.3 [Ikawa 1982, Sullivan jr. 1973]; 6 (broad pH range, two optima can be distinguished) [Groen 1997]; 5.6 [Garcia 2004]; 5.8-6.3 [Fapyane 2016]
pH range in Chondrus crispus: 5-6 [Garcia 2004]
Temperature optimum in Chondrus crispus: 25 °C [Ikawa 1982, Sullivan jr. 1973]
Thermal stability in Chondrus crispus: 50-60 °C (not stable above) [Sullivan jr. 1973]
Stability in Chondrus crispus: very stable enzyme, no activity decrease after storage at room temperature overnight [Groen 1997]
Cloning in Chondrus crispus: expression in Pichia pastoris [Hansen 1997, Wolff 2001]; recombinant expression in Hansenula polymorpha, i.e. Ogataea angusta [Fapyane 2016]
Purification in Chondrus crispus: ammonium sulfate, DEAE-cellulose, Sephadex G-200 [Ikawa 1982]; Q-Sepharose, Phenyl-sepharose, Superdex 200 [Groen 1997]; DEAE-Sepharose, Sephacryl S-200, phenyl-Sepharose, chromatofocusing, native and recombinant enzyme [Hansen 1997]; perfusion chromatography (Poros DEAE-50, Poros HP2, Poros HQ), Sephacryl S200 [Savary 2001]
Application in Chondrus crispus: nutrition (use of enzyme as processing aid in food industry. No acute or subchronic oral toxicity, mutagenic potential or chromosomal aberration is found according to OECD guidelines) [Cook 2003]; nutrition (effect of enzyme activity on the rheological properties of dough. Oxidation of ferulic acid in presence of enzyme plus a peroxidase purified from wheat germ was most efficient. Mathematical model describing release or consumption of the different reactants) [Garcia 2004]; food industry (the enzyme is useful for improving the rheological and bread making properties of flour and the quality of the bread, overview) [Guel 2009]; the enzyme is a good candidate for bioelectrochemical applications. Electrochemical study of electron transfer reactions and bioelectrocatalysis of glucose oxidation by enzyme HOX immobilized on graphite electrodes [Fapyane 2016]
Names used in Chondrus crispus: hexose oxidase [Rand 2006]; Hox [Rand 2006, Fapyane 2016]

Protein in Mazzaella flaccida: red alga [Bean 1961, Bean 1956]
Natural substrates and products in Mazzaella flaccida: D-glucose + O2 -> D-glucono-1,5-lactone + H2O2 [Bean 1961]
Substrates and products in Mazzaella flaccida: 2-deoxy-D-glucose + O2 -> 2-deoxy-D-glucono-1,5-lactone + H2O2 [Bean 1961]; cellobiose + O2 -> 4-O-(beta-D-glucopyranosido)-D-glucono-1,5-lactone + H2O2 [Bean 1961, Bean 1956]; D-2-glucosamine + O2 -> 2-amino-D-glucono-1,5-lactone + H2O2 [Bean 1961]; D-galactose + O2 -> D-galactono-1,5-lactone + H2O2 [Bean 1961, Bean 1956]; D-mannose + O2 -> D-mannono-1,5-lactone + H2O2 [Bean 1961]; D-xylose + O2 -> D-xylono-1,4-lactone [Bean 1961]; lactose + O2 -> 4-O-(beta-D-galactopyranosido)-D-glucono-1,5-lactone + H2O2 [Bean 1961, Bean 1956]; maltose + O2 -> 4-O-(alpha-D-glucopyranosido)-D-glucono-1,5-lactone + H2O2 [Bean 1961, Bean 1956]; D-glucose + O2 -> D-glucono-1,5-lactone + H2O2 [Bean 1956]
Inhibitors (-) in Mazzaella flaccida: acetate [Bean 1956]; benzoate [Bean 1956]; propionate [Bean 1956]; pyruvate [Bean 1956]
KM in Mazzaella flaccida: 2.5 mM for D-glucose [Bean 1956]; 5 mM for D-galactose [Bean 1956]
Specific activity in Mazzaella flaccida: 0.3 µmol/min/mg [Bean 1956]
Source tissue in Mazzaella flaccida: fruit [Bean 1961]
pH optimum in Mazzaella flaccida: 5 [Bean 1956]
pH stability in Mazzaella flaccida: 7.5 (slow denaturation above) [Bean 1956]
Storage in Mazzaella flaccida: -10°C, 7 months [Bean 1956]
Purification in Mazzaella flaccida: partially [Bean 1956]

Protein in Ptilophora subcostata: studied in [Ogasawara 2016]
Natural substrates and products in Ptilophora subcostata: D-galactose + O2 -> D-galactono-1,5-lactone + H2O2 [Ogasawara 2016]; D-glucose + O2 -> D-glucono-1,5-lactone + H2O2 [Ogasawara 2016]
Substrates and products in Ptilophora subcostata: cellobiose + O2 -> ? + H2O2 [Ogasawara 2016]; D-galactose + O2 -> D-galactono-1,5-lactone + H2O2 (best substrate) [Ogasawara 2016]; lactose + O2 -> ? + H2O2 [Ogasawara 2016]; maltose + O2 -> ? + H2O2 [Ogasawara 2016]; ferrous oxidation-xylenol orange (FOX) assay [Ogasawara 2016]
Specific activity in Ptilophora subcostata: H2O2 producing activities in different algaeal species, and with different substrates, overview [Ogasawara 2016]
Function in Ptilophora subcostata: physiological function (hexose oxidase-mediated hydrogen peroxide is the mechanism for the antibacterial activity, e.g. against Bacillus subtilis strain ATCC 6633, in the red seaweed Ptilophora subcostata. Crude algaeal extract prevents the growth of gram-positive and -negative bacteria, overview, which is completely inhibited by treatment with catalase. But the extract does not affect the growth of either a yeast or a filamentous fungus, such as Candida albicans and Penicillium decambens. The activity is highest in the presence of galactose. Enzyme HOX-mediated H2O2 production represents a defense mechanism against a broad range of bacteria in marine algae) [Ogasawara 2016]
Subunits in Ptilophora subcostata: x * 29000 + x * 40000, two bands from purified enzyme in SDS-PAGE, the 29 kDa form seems to be the active/mature enzyme form [Ogasawara 2016]
pH optimum in Ptilophora subcostata: 7.2 (assay at) [Ogasawara 2016]
Temperature optimum in Ptilophora subcostata: 37 °C (assay at) [Ogasawara 2016]
Thermal stability in Ptilophora subcostata: 30-50 °C (purified native enzyme, pH 7.2, 10 min, completely stable at) [Ogasawara 2016]; 60-70 °C (purified native enzyme, pH 7.2, 10 min, 50% activity is retained) [Ogasawara 2016]; 80 °C (purified native enzyme, pH 7.2, 10 min, inactivation) [Ogasawara 2016]
Purification in Ptilophora subcostata: native enzyme by ammonium sulfate fractionation, followed by anion exchange chromatography and gel filtration [Ogasawara 2016]
Names used in Ptilophora subcostata: Hox [Ogasawara 2016]

Protein in Citrus sinensis: orange [Bean 1961]
Natural substrates and products in Citrus sinensis: D-glucose + O2 -> D-glucono-1,5-lactone + H2O2 [Bean 1961]
Substrates and products in Citrus sinensis: 2-deoxy-D-glucose + O2 -> 2-deoxy-D-glucono-1,5-lactone + H2O2 [Bean 1961]; cellobiose + O2 -> 4-O-(beta-D-glucopyranosido)-D-glucono-1,5-lactone + H2O2 [Bean 1961]; D-2-glucosamine + O2 -> 2-amino-D-glucono-1,5-lactone + H2O2 [Bean 1961]; D-galactose + O2 -> D-galactono-1,5-lactone + H2O2 [Bean 1961]; D-mannose + O2 -> D-mannono-1,5-lactone + H2O2 [Bean 1961]; D-xylose + O2 -> D-xylono-1,4-lactone [Bean 1961]; lactose + O2 -> 4-O-(beta-D-galactopyranosido)-D-glucono-1,5-lactone + H2O2 [Bean 1961]; maltose + O2 -> 4-O-(alpha-D-glucopyranosido)-D-glucono-1,5-lactone + H2O2 [Bean 1961]
Inhibitors (-) in Citrus sinensis: Ag+ [Bean 1961]; Ba2+ [Bean 1961]; Cu2+ [Bean 1961]; Galacturonic acids [Bean 1961]; glucuronic acid [Bean 1961]; Hg2+ [Bean 1961]
Source tissue in Citrus sinensis: fruit [Bean 1961]

Protein in Citrus aurantiifolia / Citrus aurantium / Citrus junos / Citrus limetta / Citrus macrophylla / Citrus macroptera / Citrus vulgaris: studied in [Bean 1961]
Natural substrates and products in Citrus aurantiifolia / Citrus aurantium / Citrus junos / Citrus limetta / Citrus macrophylla / Citrus macroptera / Citrus vulgaris: D-glucose + O2 -> D-glucono-1,5-lactone + H2O2 [Bean 1961]
Substrates and products in Citrus aurantiifolia / Citrus aurantium / Citrus junos / Citrus limetta / Citrus macrophylla / Citrus macroptera / Citrus vulgaris: 2-deoxy-D-glucose + O2 -> 2-deoxy-D-glucono-1,5-lactone + H2O2 [Bean 1961]; cellobiose + O2 -> 4-O-(beta-D-glucopyranosido)-D-glucono-1,5-lactone + H2O2 [Bean 1961]; D-2-glucosamine + O2 -> 2-amino-D-glucono-1,5-lactone + H2O2 [Bean 1961]; D-galactose + O2 -> D-galactono-1,5-lactone + H2O2 [Bean 1961]; D-mannose + O2 -> D-mannono-1,5-lactone + H2O2 [Bean 1961]; D-xylose + O2 -> D-xylono-1,4-lactone [Bean 1961]; lactose + O2 -> 4-O-(beta-D-galactopyranosido)-D-glucono-1,5-lactone + H2O2 [Bean 1961]; maltose + O2 -> 4-O-(alpha-D-glucopyranosido)-D-glucono-1,5-lactone + H2O2 [Bean 1961]
Source tissue in Citrus aurantiifolia / Citrus aurantium / Citrus junos / Citrus limetta / Citrus macrophylla / Citrus macroptera / Citrus vulgaris: fruit [Bean 1961]

Protein in Euthora cristata: red alga [Sullivan jr. 1973]
Natural substrates and products in Euthora cristata: D-glucose + O2 -> D-glucono-1,5-lactone + H2O2 [Sullivan jr. 1973]
Substrates and products in Euthora cristata: cellobiose + O2 -> 4-O-(beta-D-glucopyranosido)-D-glucono-1,5-lactone + H2O2 [Sullivan jr. 1973]; D-galactose + O2 -> D-galactono-1,5-lactone + H2O2 [Sullivan jr. 1973]; lactose + O2 -> 4-O-(beta-D-galactopyranosido)-D-glucono-1,5-lactone + H2O2 [Sullivan jr. 1973]; maltose + O2 -> 4-O-(alpha-D-glucopyranosido)-D-glucono-1,5-lactone + H2O2 [Sullivan jr. 1973]

References:
[Ikawa 1982] Ikawa, M. Hexose oxidase from Chondrus crispus (1982), Methods Enzymol., 89, 145-149.
[Sullivan jr. 1973] Sullivan jr., J.D.; Ikawa, M. Purification and characterization of hexose oxidase from the red alga Chondrus crispus (1973), Biochim. Biophys. Acta, 309, 11-22.
[Bean 1961] Bean, R.C.; Porter, G.G.; Steinberg, B.M. Carbohydrate metabolism of citrus fruits II. Oxidation of sugars by an aerodehydrogenase from young orange fruits (1961), J. Biol. Chem., 236, 1235-1240.
[Bean 1956] Bean, R.C.; Hassid, W.Z. Carbohydrate oxidase from a red alga, Iridophycus flaccidum (1956), J. Biol. Chem., 218, 425-436.
[Groen 1997] Groen, B.W.; de Vries, S.; Duine, J.A. Characterization of hexose oxidase from the red seaweed Chondrus crispus (1997), Eur. J. Biochem., 244, 858-861.
[Hansen 1997] Hansen, O.C.; Stougaard, P. Hexose oxidase from the red alga Chondrus crispus (1997), J. Biol. Chem., 272, 11581-11587.
[Wolff 2001] Wolff, A.M.; Hansen, O.C.; Poulsen, U.; Madrid, S.; Stougaard, P. Optimization of the production of Chondrus crispus hexose oxidase in Pichia pastoris (2001), Protein Expr. Purif., 22, 189-199.
[Savary 2001] Savary, B.J.; Hicks, K.B.; O'Conner, J.V. Hexose oxidase from Chondrus crispus: Improved purification using perfusion chromatography (2001), Enzyme Microb. Technol., 29, 42-51.
[Cook 2003] Cook, M.W.; Thygesen, H.V. Safety evaluation of a hexose oxidase expressed in Hansenula polymorpha (2003), Food Chem. Toxicol., 41, 523-529.
[Garcia 2004] Garcia, R.; Rakotozafy, L.; Nicolas, J. Analysis and modeling of the ferulic acid oxidation by a glucose oxidase-peroxidase association. Comparison with a hexose oxidase-peroxidase association (2004), J. Agric. Food Chem., 52, 3946-3953.
[Rand 2006] Rand, T.; Qvist, K.B.; Walter, C.P.; Poulsen, C.H. Characterization of the flavin association in hexose oxidase from Chondrus crispus (2006), FEBS J., 273, 2693-2703.
[Guel 2009] Guel, H.; Oezer, M.; Dizlek, H. Improvement of the wheat and corn bran bread quality by using glucose oxidase and hexose oxidase (2009), J. Food Qual., 32, 209-223.
[Fapyane 2016] Fapyane, D.; Poulsen, C.; Ferapontova, E. Bioelectrocatalytic oxidation of glucose by hexose oxidase directly wired to graphite (2016), Electrochem. Commun., 65, 1-4 .
[Ogasawara 2016] Ogasawara, K.; Yamada, K.; Hatsugai, N.; Imada, C.; Nishimura, M. Hexose oxidase-mediated hydrogen peroxide as a mechanism for the antibacterial activity in the red seaweed Ptilophora subcostata (2016), PLoS ONE, 11, e0149084 .